MNXR102280: Cytochrome P450 2D6

Reaction: 4-hydroxydebrisoquin (MNXM10135) + NADP(+) (MNXM5) + H2O (WATER) = H(+) (MNXM1) + debrisoquin (MNXM48845) + O2 (MNXM735438) + NADPH (MNXM738702)
Mass and charge balanced.
Compounds:
- 4-hydroxydebrisoquin (MNXM10135; chebi:63800), C10H13N3O, charge 0, SMILES N=C(N)N1CC2=C(C=CC=C2)C(O)C1
- NADP(+) (MNXM5; chebi:58349), C21H25N7O17P3, charge -3, SMILES NC(=O)C1=CC=C[N+]([C@@H]2O[C@H](COP(=O)([O-])OP(=O)([O-])OC[C@H]3O[C@@H](N4C=NC5=C4N=CN=C5N)[C@H](OP(=O)([O-])[O-])[C@@H]3O)[C@@H](O)[C@H]2O)=C1
- H2O (WATER; mnx:WATER), H2O, charge 0, SMILES [H]O[H]
- H(+) (MNXM1; mnx:PROTON), H, charge 1, SMILES [H+]
- debrisoquin (MNXM48845; chebi:34665), C10H13N3, charge 0, SMILES N=C(N)N1CCC2=C(C=CC=C2)C1
- O2 (MNXM735438; chebi:15379), O2, charge 0, SMILES O=O
- NADPH (MNXM738702; chebi:57783), C21H26N7O17P3, charge -4, SMILES NC(=O)C1=CN([C@@H]2O[C@H](COP(=O)([O-])OP(=O)([O-])OC[C@H]3O[C@@H](N4C=NC5=C4N=CN=C5N)[C@H](OP(=O)([O-])[O-])[C@@H]3O)[C@@H](O)[C@H]2O)C=CC1

The same reaction in each source database:
- BiGG P4502D6 (Cytochrome P450 2D6): H2O H2O + Nicotinamide adenine dinucleotide phosphate + 4hdebrisoquine c = H+ + Nicotinamide adenine dinucleotide phosphate - reduced + O2 O2 + Debrisoquine c
- VMH P4502D6: O2 + h + Nicotinamide adenine dinucleotide phosphate - reduced + debrisoquine => Water + Nicotinamide adenine dinucleotide phosphate + 4 hydroxy debrisoquine
